Reaction: alpha-D-glucose + sn-glycerol 3-phosphate = D-glucose 6-phosphate + glycerol
Mass and charge balanced.

The same reaction in each source database:
- ModelSEED: Glycerol-3-phosphate + alpha-D-Glucose = D-glucose-6-phosphate + Glycerol

Names: R_sn_Glycerol_3_phosphate_D_glucose_6_phosphotransferase; R_R00850_c

Source identifiers: ModelSEED rxn31407
MetaNetX MNXR179784
